Pathway: terpenoid biosynthesis
Organism: Humulus lupulus (European hop)

Class: Secondary metabolite biosynthesis

Member: Myrcene synthase, chloroplastic, UniProt B6SCF4, EC 4.2.3.15
  (2E)-geranyl diphosphate = beta-myrcene + diphosphate [RHEA:16965] PMID:18775972
  Cofactors: Mg(2+), Mn(2+)
  Location: Plastid, chloroplast membrane; Single-pass membrane protein
Member: Alpha-humulene synthase, UniProt B6SCF5, EC 4.2.3.104
  (2E,6E)-farnesyl diphosphate = alpha-humulene + diphosphate [RHEA:31895] PMID:18775972
  Cofactors: Mg(2+), Mn(2+)
  Function: Sesquiterpene synthase that catalyzes the formation of alpha-humulene. Can use farnesyl diphosphate (FPP) as substrate, but not geranyl diphosphate (GPP) or geranylgeranyl diphosphate (GGPP).
  Evidence for the pathway: experimental (PMID:18775972)
Member: Germacrene-A synthase, UniProt B6SCF6, EC 4.2.3.23
  (2E,6E)-farnesyl diphosphate = (+)-(R)-germacrene A + diphosphate [RHEA:12516] PMID:18775972
  Cofactors: Mg(2+)
  Function: Sesquiterpene synthase that catalyzes the formation of germacrene A. Can use farnesyl diphosphate as substrate, but not geranyl diphosphate or geranylgeranyl diphosphate. Beta-elemene, the initially measured product in the assay, is derived nonenzymatically from germacrene A.
